Pathway figure: NPM-ALK oncogenic tyrosine kinase controls T cell identity by transcriptional regulation and epigenetic silencing in lymphoma cells
Paper: NPM-ALK oncogenic tyrosine kinase controls T cell identity by transcriptional regulation and epigenetic silencing in lymphoma cells. Chiara Ambrogio, et al. Cancer Res. ;69(22):8611-8619. PMC2784121, F6
Automatic matches of the figure's words to Homo sapiens gene names (unchecked): CD4, LCK, ZAP70, LAT, STAT3, VAV3, VAV1, CDC42, RAC1, RHOA, DNMT1

Caption: In ALCL cells, the TCR signalling pathway is non-functional, since NPM-ALK suppresses through STAT3 the expression of CD3ε, ZAP70, SLP76 and LAT by transcriptional repression and epigenetic silencing. In the absence of TCR signalling, the activated phenotype of ALCL cells, as well as their cytoskeletal rearrangements, survival and proliferation, could be sustained by the activation of the Rho family GTPases. Rac1 and Cdc42 GTPases are activated by an ALK-dependent VAV1 and VAV3 phosphorylation (, ).
